One subsystem of Published model iCB925, a genome-scale metabolic model of an organism that the file does not name: 16 reactions and 23 genes.
The model file names no subsystems; reactions are grouped by the subsystem or pathway that their identifiers have in BiGG, VMH, KEGG or MetaCyc, so a group may be only a fragment of its pathway.

- achms + ch4s → ac + h + met-L in the cytoplasm. O acetylhomoserine  thiol  lyase (EC 2.5.1.49), encoded by Cbei_3543 or Cbei_0766 or Cbei_0609.
- atp + h2o + met-L → amet + pi + ppi in the cytoplasm. Methionine adenosyltransferase (EC 2.5.1.6), encoded by Cbei_0428 or Cbei_4050.
- amet + hcys-L → ahcys + h + met-L in the cytoplasm. Homocysteine S-methyltransferase (EC 2.1.1, 2.1.1.10), encoded by Cbei_2691 or Cbei_1828 or Cbei_1402.
- ahcys + h2o → ade + rhcys in the cytoplasm. S-adenosylhomocysteine nucleosidase (EC 3.2.2.9), encoded by Cbei_4917.
- rhcys → dhptd + hcys-L in the cytoplasm. S-ribosylhomocysteine cleavage enzyme (EC 4.4.1.21), encoded by Cbei_1237.
- hcys-L + nh4 + pyr ⇌ cyst-L + h2o in the cytoplasm. Cystathionine b-lyase (EC 4.4.1.8), encoded by Cbei_0240 or Cbei_0629.
- cyst-L + h2o → 2obut + cys-L + nh4 in the cytoplasm. Cystathionine g lyase (EC 4.4.1.1), encoded by Cbei_0629.
- achms + cys-L → ac + cyst-L + h in the cytoplasm. Metb1 (rev) (EC 2.5.1.48), encoded by Cbei_0239.
- cys-L + suchms → cyst-L + h + succ in the cytoplasm. O-succinylhomoserine lyase (L-cysteine) (EC 2.5.1.48), encoded by Cbei_0629 or Cbei_0240 or Cbei_0238.
- hcys-L + ser-L → cyst-L + h2o in the cytoplasm. Cystathionine beta synthase (EC 4.2.1.22), encoded by Cbei_0630.
- hcys-L + mmet → h + 2 met-L in the cytoplasm. Homocysteine Methyltransferase (EC 2.1.1.10), encoded by Cbei_2691 or Cbei_1828 or Cbei_1402.
- 5mthf + hcys-L → h + met-L + thf in the cytoplasm. Methionine synthase (EC 2.1.1.13), encoded by Cbei_3100 or Cbei_1401 or Cbei_1402.
- hcys-L + mhpglu → hpglu + met-L in the cytoplasm. 5 methyltetrahydropteroyltriglutamate homocysteine S methyltransferase (EC 2.1.1.14), encoded by Cbei_2330 or Cbei_2329.
- achms + h2s → ac + h + hcys-L in the cytoplasm. O acetylhomoserine  thiol  lyase (EC 2.5.1.49), encoded by Cbei_0766 or Cbei_3543 or Cbei_0609 or Cbei_0622.
- hom-L + succoa → coa + suchms in the cytoplasm. Homoserine O-succinyltransferase (EC 2.3.1.46), encoded by Cbei_1279.
- metsox-S-L + trdrd → h2o + met-L + trdox in the cytoplasm. L-methionine-R-sulfoxide reductase (EC 1.8.4.14), encoded by Cbei_2461 or Cbei_1306.

Genes: Cbei_4917, Cbei_3543, Cbei_0766, Cbei_0609, Cbei_0622, Cbei_0629, Cbei_0240, Cbei_0630, Cbei_2691, Cbei_1828, Cbei_1402, Cbei_1279, Cbei_0428, Cbei_4050, Cbei_0239, Cbei_3100, Cbei_1401, Cbei_2461, Cbei_1306, Cbei_2330, Cbei_2329, Cbei_1237, Cbei_0238

Subsystem: Methionine Metabolism